# References for The Fluorofoldamer-based Water Channel (FF-AWC) Family (TC 1.D.295)

Shen, J., A. Roy, H. Joshi, L. Samineni, R. Ye, Y.M. Tu, W. Song, M. Skiles, M. Kumar, A. Aksimentiev, and H. Zeng. (2022). Fluorofoldamer-Based Salt- and Proton-Rejecting Artificial Water Channels for Ultrafast Water Transport. Nano Lett 22: 4831-4838.